Transport, Inner Membrane in Geobacter metallireducens
Subsystem of Feist2014 - Geobacter metallireducens GS-15 metabolism (BioModels MODEL2204190002), a genome-scale metabolic model of Geobacter metallireducens. It holds 127 reactions and 78 genes.

- 2-Oxobutanoate [cytosol] + H+ [cytosol] → 2-Oxobutanoate [periplasm] + H+ [periplasm]. 2-oxobutanoate transport out via proton symport (periplasm), no gene assigned.
- 3-Methylbutanoic acid [periplasm] + H+ [periplasm] → 3-Methylbutanoic acid [cytosol] + H+ [cytosol]. H+/Isovalerate symport (periplasm), encoded by Gmet_3031 or Gmet_0739 or Gmet_3288.
- 3-Methylbutanoic acid [periplasm] + Sodium [periplasm] → 3-Methylbutanoic acid [cytosol] + Sodium [cytosol]. Na+/Isovalerate symport (periplasm), encoded by Gmet_3031 or Gmet_0739 or Gmet_3288.
- 4-Hydroxybenzaldehyde [periplasm] + H+ [periplasm] → 4-Hydroxybenzaldehyde [cytosol] + H+ [cytosol]. 4-hydroxybenzoaldehyde transport in via proton symport  (periplasm), no gene assigned.
- 4-Hydroxybenzoate [periplasm] + H+ [periplasm] → 4-Hydroxybenzoate [cytosol] + H+ [cytosol]. 4-hydroxybenzoate transport in via proton symport  (periplasm), no gene assigned.
- ATP [cytosol] + H2O [cytosol] + D-Alanyl-D-alanine [periplasm] → ADP [cytosol] + D-Alanyl-D-alanine [cytosol] + H+ [cytosol] + Phosphate [cytosol]. D-alanyl-D-alanine (DalaDala) transport via ABC system (periplasm), no gene assigned.
- arsenite [cytosol] + Sodium [periplasm] → Sodium [cytosol] + arsenite [periplasm]. arsenite transporter via sodium antiport (periplasm), encoded by Gmet_0520.
- butanol [periplasm] + H+ [periplasm] ⇌ butanol [cytosol] + H+ [cytosol]. Butanol transport via proton symport (periplasm), no gene assigned.
- ATP [cytosol] + H2O [cytosol] + butanesulfonate [periplasm] → ADP [cytosol] + butanesulfonate [cytosol] + H+ [cytosol] + Phosphate [cytosol]. butanesulfonate transport via ABC system (periplasm), encoded by (Gmet_1901 and Gmet_1899 and Gmet_1900) or (Gmet_0996 and Gmet_0997 and Gmet_0998).
- Butyrate (n-C4:0) [periplasm] + H+ [periplasm] → Butyrate (n-C4:0) [cytosol] + H+ [cytosol]. Butyrate transport via proton symport (periplasm), encoded by Gmet_3031 or Gmet_0739 or Gmet_3288.
- Butyrate (n-C4:0) [periplasm] + Sodium [periplasm] → Butyrate (n-C4:0) [cytosol] + Sodium [cytosol]. Butyrate transport via sodium symport (periplasm), encoded by Gmet_3031 or Gmet_0739 or Gmet_3288.
- Benzyl alcohol [periplasm] + H+ [periplasm] → Benzyl alcohol [cytosol] + H+ [cytosol]. benzyl alcohol transport in via proton symport (periplasm), no gene assigned.
- Benzaldehyde [periplasm] + H+ [periplasm] → Benzaldehyde [cytosol] + H+ [cytosol]. Benzaldehyde transport in via proton symport (periplasm), no gene assigned.
- Benzoate [periplasm] + H+ [periplasm] → Benzoate [cytosol] + H+ [cytosol]. Benzoate transport in via proton symport (periplasm), no gene assigned.
- H+ [cytosol] + 2 Chloride [periplasm] ⇌ 2 Chloride [cytosol] + H+ [periplasm]. chloride transport via proton antiport (2:1) (periplasm), encoded by Gmet_3470.
- CO2 [periplasm] ⇌ CO2 [cytosol]. CO2 transporter via diffusion (periplasm), no gene assigned.
- p-Cresol [cytosol] + H+ [periplasm] → H+ [cytosol] + p-Cresol [periplasm]. p-cresol transport out via proton antiport (periplasm), no gene assigned.
- D-Alanine [periplasm] + H+ [periplasm] → D-Alanine [cytosol] + H+ [cytosol]. D-alanine transport in via proton symport (periplasm), no gene assigned.
- ATP [cytosol] + H2O [cytosol] + ethanesulfonate [periplasm] → ADP [cytosol] + ethanesulfonate [cytosol] + H+ [cytosol] + Phosphate [cytosol]. ethanesulfonate transport via ABC system (periplasm), encoded by (Gmet_0996 and Gmet_0997 and Gmet_0998) or (Gmet_1901 and Gmet_1899 and Gmet_1900).
- Ethanol [periplasm] ⇌ Ethanol [cytosol]. ethanol reversible transport via diffusion (periplasm), no gene assigned.
- ATP [cytosol] + CoA [cytosol] + H+ [periplasm] + Isobutyrate [periplasm] → AMP [cytosol] + H+ [cytosol] + Isobutyryl-CoA [cytosol] + Diphosphate [cytosol]. fatty-acid--CoA ligase (isobutanoate transport via vectoral Co-A coupling) (EC 6.2.1.3), encoded by Gmet_2020.
- ATP [cytosol] + CoA [cytosol] + Butyrate (n-C4:0) [periplasm] + H+ [periplasm] → AMP [cytosol] + Butanoyl-CoA [cytosol] + H+ [cytosol] + Diphosphate [cytosol]. fatty-acid--CoA ligase (butanoate transport via vectoral Co-A coupling) (EC 6.2.1.3), encoded by Gmet_2020.
- ATP [cytosol] + CoA [cytosol] + 3-Methylbutanoic acid [periplasm] + H+ [periplasm] → AMP [cytosol] + H+ [cytosol] + Isovaleryl-CoA [cytosol] + Diphosphate [cytosol]. fatty-acid--CoA ligase (isovalerate transport via vectoral Co-A coupling) (EC 6.2.1.3), encoded by Gmet_2020.
- ATP [cytosol] + CoA [cytosol] + H+ [periplasm] + Pentanoate [periplasm] → AMP [cytosol] + H+ [cytosol] + Diphosphate [cytosol] + Pentanoyl-CoA [cytosol]. fatty-acid--CoA ligase (pentanoate / valerate transport via vectoral Co-A coupling) (EC 6.2.1.3), encoded by Gmet_2020.
- GTP [cytosol] + H2O [cytosol] + Fe3+ [periplasm] → Fe3+ [cytosol] + GDP [cytosol] + H+ [cytosol] + Phosphate [cytosol]. iron (III) transport via ABC system (GTP) (periplasm), encoded by Gmet_2444.
- D-Galacturonate [periplasm] + H+ [periplasm] → D-Galacturonate [cytosol] + H+ [cytosol]. galacturonate transport in via proton symport (periplasm), encoded by Gmet_3221.
- D-Glucuronate [periplasm] + H+ [periplasm] → D-Glucuronate [cytosol] + H+ [cytosol]. D-glucuronate transport via proton symport (periplasm), encoded by Gmet_3221.
- Glycerol [extra-organism] ⇌ Glycerol [periplasm]. glycerol transport via diffusion (extracellular to periplasm), encoded by Gmet_1832 or Gmet_2727.
- Glycerol [cytosol] ⇌ Glycerol [periplasm]. glycerol transport via channel (periplasm), no gene assigned.
- Guanine [periplasm] + H+ [periplasm] → Guanine [cytosol] + H+ [cytosol]. guanine transport in via proton symport (periplasm), encoded by Gmet_2715.
- H2O [periplasm] ⇌ H2O [cytosol]. H2O transport via diffusion (periplasm), no gene assigned.
- H2 [periplasm] ⇌ H2 [cytosol]. hydrogen transport diffusion (periplasm), no gene assigned.
- H+ [periplasm] + Hypoxanthine [periplasm] → H+ [cytosol] + Hypoxanthine [cytosol]. hypoxanthine transport in via proton symport (periplasm), encoded by Gmet_2715.
- ATP [cytosol] + H2O [cytosol] + L-Isoleucine [periplasm] → ADP [cytosol] + H+ [cytosol] + L-Isoleucine [cytosol] + Phosphate [cytosol]. L-isoleucine transport via ABC system (periplasm), encoded by Gmet_1819 and Gmet_1820 and Gmet_1821 and Gmet_1822 and Gmet_1823.
- ATP [cytosol] + H2O [cytosol] + Isethionic acid [periplasm] → ADP [cytosol] + H+ [cytosol] + Isethionic acid [cytosol] + Phosphate [cytosol]. isethionate transport via ABC system (periplasm), encoded by (Gmet_0996 and Gmet_0997 and Gmet_0998) or (Gmet_1901 and Gmet_1899 and Gmet_1900).
- ATP [cytosol] + H2O [cytosol] + L-Cysteate [periplasm] → L-Cysteate [cytosol] + ADP [cytosol] + H+ [cytosol] + Phosphate [cytosol]. L-cysteate transport via ABC system (periplasm), encoded by (Gmet_1901 and Gmet_1899 and Gmet_1900) or (Gmet_0996 and Gmet_0997 and Gmet_0998).
- ATP [cytosol] + H2O [cytosol] + L-Leucine [periplasm] → ADP [cytosol] + H+ [cytosol] + L-Leucine [cytosol] + Phosphate [cytosol]. L-leucine transport via ABC system (periplasm), encoded by Gmet_1819 and Gmet_1820 and Gmet_1821 and Gmet_1822 and Gmet_1823.
- L-Lysine [cytosol] + H+ [periplasm] → H+ [cytosol] + L-Lysine [periplasm]. L-lysine transport out via proton antiport (cytoplasm to periplasm), encoded by Gmet_0798.
- Methanol [periplasm] ⇌ Methanol [cytosol]. Methanol reversible transport via diffusion (periplasm), no gene assigned.
- ATP [cytosol] + H2O [cytosol] + magnesium [periplasm] → ADP [cytosol] + H+ [cytosol] + magnesium [cytosol] + Phosphate [cytosol]. Magnesium (Mg+2) ABC transporter (ubtake, periplasm) (EC 3.6.3.2), encoded by Gmet_1614.
- H+ [periplasm] + magnesium [periplasm] ⇌ H+ [cytosol] + magnesium [cytosol]. magnesium transport in via proton symport (periplasm), encoded by Gmet_1189 or Gmet_0134.
- ATP [cytosol] + H2O [cytosol] + Mn2+ [periplasm] → ADP [cytosol] + H+ [cytosol] + Mn2+ [cytosol] + Phosphate [cytosol]. manganese transport via ABC system (periplasm), encoded by Gmet_0491 and Gmet_0493 and Gmet_0492.
- ATP [cytosol] + H2O [cytosol] + Molybdate [periplasm] → ADP [cytosol] + H+ [cytosol] + Molybdate [cytosol] + Phosphate [cytosol]. molybdate transport via ABC system (periplasm) (EC 3.6.3.29), encoded by (Gmet_1903 and Gmet_1906 and Gmet_1905 and Gmet_1904) or (Gmet_0512 and Gmet_0513 and Gmet_0514).
- ATP [cytosol] + H2O [cytosol] + methanesulfonate [periplasm] → ADP [cytosol] + H+ [cytosol] + methanesulfonate [cytosol] + Phosphate [cytosol]. methanesulfonate transport via ABC system (periplasm), encoded by (Gmet_0996 and Gmet_0997 and Gmet_0998) or (Gmet_1901 and Gmet_1899 and Gmet_1900).
- nitrogen [periplasm] ⇌ nitrogen [cytosol]. Nitrogen exchange, diffusion (periplasm), no gene assigned.
- Sodium [cytosol] + 2 H+ [periplasm] → 2 H+ [cytosol] + Sodium [periplasm]. sodium proton antiporter (H:NA is 2) (periplasm), encoded by Gmet_1089.
- H+ [periplasm] + Nitrate [periplasm] → H+ [cytosol] + Nitrate [cytosol]. nitrate transport in via proton symport (periplasm), encoded by Gmet_0333.
- Nitrite [cytosol] + Nitrate [periplasm] → Nitrate [cytosol] + Nitrite [periplasm]. nitrate transport in via nitrite antiport (periplasm), encoded by Gmet_0334.
- ATP [cytosol] + H2O [cytosol] + 1,2-didodecanoyl-sn-glycerol 3-phosphate [cytosol] → ADP [cytosol] + H+ [cytosol] + Phosphate [cytosol] + 1,2-didodecanoyl-sn-glycerol 3-phosphate [periplasm]. phosphatidate transport via ABC system (n-C12:0, periplasm), encoded by Gmet_2349.
- ATP [cytosol] + H2O [cytosol] + 1,2-ditetradecanoyl-sn-glycerol 3-phosphate [cytosol] → ADP [cytosol] + H+ [cytosol] + Phosphate [cytosol] + 1,2-ditetradecanoyl-sn-glycerol 3-phosphate [periplasm]. phosphatidate transport via ABC system (n-C14:0, periplasm), encoded by Gmet_2349.
- ATP [cytosol] + H2O [cytosol] + 1,2-ditetradec-7-enoyl-sn-glycerol 3-phosphate [cytosol] → ADP [cytosol] + H+ [cytosol] + Phosphate [cytosol] + 1,2-ditetradec-7-enoyl-sn-glycerol 3-phosphate [periplasm]. phosphatidate transport via ABC system (n-C14:1, periplasm), encoded by Gmet_2349.
- ATP [cytosol] + H2O [cytosol] + 1,2-dihexadecanoyl-sn-glycerol 3-phosphate [cytosol] → ADP [cytosol] + H+ [cytosol] + Phosphate [cytosol] + 1,2-dihexadecanoyl-sn-glycerol 3-phosphate [periplasm]. phosphatidate transport via ABC system (n-C16:0, periplasm), encoded by Gmet_2349.
- ATP [cytosol] + H2O [cytosol] + 1,2-dihexadec-9-enoyl-sn-glycerol 3-phosphate [cytosol] → ADP [cytosol] + H+ [cytosol] + Phosphate [cytosol] + 1,2-dihexadec-9-enoyl-sn-glycerol 3-phosphate [periplasm]. phosphatidate transport via ABC system (n-C16:1, periplasm), encoded by Gmet_2349.
- ATP [cytosol] + H2O [cytosol] + 1,2-dioctadecanoyl-sn-glycerol 3-phosphate [cytosol] → ADP [cytosol] + H+ [cytosol] + Phosphate [cytosol] + 1,2-dioctadecanoyl-sn-glycerol 3-phosphate [periplasm]. phosphatidate transport via ABC system (n-C18:0, periplasm), encoded by Gmet_2349.
- ATP [cytosol] + H2O [cytosol] + 1,2-dioctadec-11-enoyl-sn-glycerol 3-phosphate [cytosol] → ADP [cytosol] + H+ [cytosol] + Phosphate [cytosol] + 1,2-dioctadec-11-enoyl-sn-glycerol 3-phosphate [periplasm]. phosphatidate transport via ABC system (n-C18:1, periplasm), encoded by Gmet_2349.
- ATP [cytosol] + H2O [cytosol] + phosphatidylethanolamine (didodecanoyl, n-C12:0) [cytosol] → ADP [cytosol] + H+ [cytosol] + Phosphate [cytosol] + phosphatidylethanolamine (didodecanoyl, n-C12:0) [periplasm]. phosphatidylethanolamine transport via ABC system (n-C12:0, periplasm), encoded by Gmet_2349.
- ATP [cytosol] + H2O [cytosol] + phosphatidylethanolamine (ditetradecanoyl, n-C14:0) [cytosol] → ADP [cytosol] + H+ [cytosol] + Phosphate [cytosol] + phosphatidylethanolamine (ditetradecanoyl, n-C14:0) [periplasm]. phosphatidylethanolamine transport via ABC system (n-C14:0, periplasm), encoded by Gmet_2349.
- ATP [cytosol] + H2O [cytosol] + phosphatidylethanolamine (ditetradec-7-enoyl, n-C14:1) [cytosol] → ADP [cytosol] + H+ [cytosol] + Phosphate [cytosol] + phosphatidylethanolamine (ditetradec-7-enoyl, n-C14:1) [periplasm]. phosphatidylethanolamine transport via ABC system (n-C14:1, periplasm), encoded by Gmet_2349.
- ATP [cytosol] + H2O [cytosol] + phosphatidylethanolamine (dihexadecanoyl, n-C16:0) [cytosol] → ADP [cytosol] + H+ [cytosol] + Phosphate [cytosol] + phosphatidylethanolamine (dihexadecanoyl, n-C16:0) [periplasm]. phosphatidylethanolamine transport via ABC system (n-C16:0, periplasm), encoded by Gmet_2349.
- ATP [cytosol] + H2O [cytosol] + phosphatidylethanolamine (dihexadec-9enoyl, n-C16:1) [cytosol] → ADP [cytosol] + H+ [cytosol] + Phosphate [cytosol] + phosphatidylethanolamine (dihexadec-9enoyl, n-C16:1) [periplasm]. phosphatidylethanolamine transport via ABC system (n-C16:1, periplasm), encoded by Gmet_2349.
- ATP [cytosol] + H2O [cytosol] + phosphatidylethanolamine (dioctadecanoyl, n-C18:0) [cytosol] → ADP [cytosol] + H+ [cytosol] + Phosphate [cytosol] + phosphatidylethanolamine (dioctadecanoyl, n-C18:0) [periplasm]. phosphatidylethanolamine transport via ABC system (n-C18:0, periplasm), encoded by Gmet_2349.
- ATP [cytosol] + H2O [cytosol] + phosphatidylethanolamine (dioctadec-11-enoyl, n-C18:1) [cytosol] → ADP [cytosol] + H+ [cytosol] + Phosphate [cytosol] + phosphatidylethanolamine (dioctadec-11-enoyl, n-C18:1) [periplasm]. phosphatidylethanolamine transport via ABC system (n-C18:1, periplasm), encoded by Gmet_2349.
- ATP [cytosol] + H2O [cytosol] + Phosphatidylglycerol (didodecanoyl, n-C12:0) [cytosol] → ADP [cytosol] + H+ [cytosol] + Phosphate [cytosol] + Phosphatidylglycerol (didodecanoyl, n-C12:0) [periplasm]. phosphatidylglycerol transport via ABC system (n-C12:0, periplasm), encoded by Gmet_2349.
- ATP [cytosol] + H2O [cytosol] + Phosphatidylglycerol (ditetradecanoyl, n-C14:0) [cytosol] → ADP [cytosol] + H+ [cytosol] + Phosphate [cytosol] + Phosphatidylglycerol (ditetradecanoyl, n-C14:0) [periplasm]. phosphatidylglycerol transport via ABC system (n-C14:0, periplasm), encoded by Gmet_2349.
- ATP [cytosol] + H2O [cytosol] + Phosphatidylglycerol (ditetradec-7-enoyl, n-C14:1) [cytosol] → ADP [cytosol] + H+ [cytosol] + Phosphate [cytosol] + Phosphatidylglycerol (ditetradec-7-enoyl, n-C14:1) [periplasm]. phosphatidylglycerol transport via ABC system (n-C14:1, periplasm), encoded by Gmet_2349.
- ATP [cytosol] + H2O [cytosol] + Phosphatidylglycerol (dihexadecanoyl, n-C16:0) [cytosol] → ADP [cytosol] + H+ [cytosol] + Phosphate [cytosol] + Phosphatidylglycerol (dihexadecanoyl, n-C16:0) [periplasm]. phosphatidylglycerol transport via ABC system (n-C16:0, periplasm), encoded by Gmet_2349.
- ATP [cytosol] + H2O [cytosol] + Phosphatidylglycerol (dihexadec-9-enoyl, n-C16:1) [cytosol] → ADP [cytosol] + H+ [cytosol] + Phosphate [cytosol] + Phosphatidylglycerol (dihexadec-9-enoyl, n-C16:1) [periplasm]. phosphatidylglycerol transport via ABC system (n-C16:1, periplasm), encoded by Gmet_2349.
- ATP [cytosol] + H2O [cytosol] + Phosphatidylglycerol (dioctadecanoyl, n-C18:0) [cytosol] → ADP [cytosol] + H+ [cytosol] + Phosphate [cytosol] + Phosphatidylglycerol (dioctadecanoyl, n-C18:0) [periplasm]. phosphatidylglycerol transport via ABC system (n-C18:0, periplasm), encoded by Gmet_2349.
- ATP [cytosol] + H2O [cytosol] + Phosphatidylglycerol (dioctadec-11-enoyl, n-C18:1) [cytosol] → ADP [cytosol] + H+ [cytosol] + Phosphate [cytosol] + Phosphatidylglycerol (dioctadec-11-enoyl, n-C18:1) [periplasm]. phosphatidylglycerol transport via ABC system (n-C18:1, periplasm), encoded by Gmet_2349.
- ATP [cytosol] + H2O [cytosol] + Phosphatidylglycerophosphate (didodecanoyl, n-C12:0) [cytosol] → ADP [cytosol] + H+ [cytosol] + Phosphate [cytosol] + Phosphatidylglycerophosphate (didodecanoyl, n-C12:0) [periplasm]. phosphatidylglycerophosphate transport via ABC system (n-C12:0, periplasm), encoded by Gmet_2349.
- ATP [cytosol] + H2O [cytosol] + Phosphatidylglycerophosphate (ditetradecanoyl, n-C14:0) [cytosol] → ADP [cytosol] + H+ [cytosol] + Phosphate [cytosol] + Phosphatidylglycerophosphate (ditetradecanoyl, n-C14:0) [periplasm]. phosphatidylglycerophosphate transport via ABC system (n-C14:0, periplasm), encoded by Gmet_2349.
- ATP [cytosol] + H2O [cytosol] + Phosphatidylglycerophosphate (ditetradec-7-enoyl, n-C14:1) [cytosol] → ADP [cytosol] + H+ [cytosol] + Phosphate [cytosol] + Phosphatidylglycerophosphate (ditetradec-7-enoyl, n-C14:1) [periplasm]. phosphatidylglycerophosphate transport via ABC system (n-C14:1, periplasm), encoded by Gmet_2349.
- ATP [cytosol] + H2O [cytosol] + Phosphatidylglycerophosphate (dihexadecanoyl, n-C16:0) [cytosol] → ADP [cytosol] + H+ [cytosol] + Phosphate [cytosol] + Phosphatidylglycerophosphate (dihexadecanoyl, n-C16:0) [periplasm]. phosphatidylglycerophosphate transport via ABC system (n-C16:0, periplasm), encoded by Gmet_2349.
- ATP [cytosol] + H2O [cytosol] + Phosphatidylglycerophosphate (dihexadec-9-enoyl, n-C16:1) [cytosol] → ADP [cytosol] + H+ [cytosol] + Phosphate [cytosol] + Phosphatidylglycerophosphate (dihexadec-9-enoyl, n-C16:1) [periplasm]. phosphatidylglycerophosphate transport via ABC system (n-C16:1, periplasm), encoded by Gmet_2349.
- ATP [cytosol] + H2O [cytosol] + Phosphatidylglycerophosphate (dioctadecanoyl, n-C18:0) [cytosol] → ADP [cytosol] + H+ [cytosol] + Phosphate [cytosol] + Phosphatidylglycerophosphate (dioctadecanoyl, n-C18:0) [periplasm]. phosphatidylglycerophosphate transport via ABC system (n-C18:0, periplasm), encoded by Gmet_2349.
- ATP [cytosol] + H2O [cytosol] + Phosphatidylglycerophosphate (dioctadec-11-enoyl, n-C18:1) [cytosol] → ADP [cytosol] + H+ [cytosol] + Phosphate [cytosol] + Phosphatidylglycerophosphate (dioctadec-11-enoyl, n-C18:1) [periplasm]. phosphatidylglycerophosphate transport via ABC system (n-C18:1, periplasm), encoded by Gmet_2349.
- H+ [periplasm] + Phenol [periplasm] → H+ [cytosol] + Phenol [cytosol]. phenol transport in via proton symport (periplasm), no gene assigned.
- H+ [periplasm] + Phosphate [periplasm] ⇌ H+ [cytosol] + Phosphate [cytosol]. phosphate reversible transport via symport (periplasm), encoded by Gmet_3131.
- 3 Sodium [periplasm] + Phosphate [periplasm] → 3 Sodium [cytosol] + Phosphate [cytosol]. phosphate transport in via three Na+ symporter (periplasm), encoded by Gmet_1829.
- ATP [cytosol] + H2O [cytosol] + Phosphate [periplasm] → ADP [cytosol] + H+ [cytosol] + 2 Phosphate [cytosol]. phosphate transport via ABC system (uptake, periplasm) (EC 3.6.3.27), encoded by Gmet_2703 and Gmet_2704 and Gmet_2702 and Gmet_2701.
- H2O [cytosol] + Diphosphate [cytosol] → 2 Phosphate [cytosol] + H+ [periplasm]. inorganic diphosphatase (one proton translocation) (periplasm) (EC 3.6.1.1), encoded by Gmet_3239.
- H+ [periplasm] + Propionate (n-C3:0) [periplasm] → H+ [cytosol] + Propionate (n-C3:0) [cytosol]. H+/Propionate symporter (periplasm), encoded by Gmet_3031 or Gmet_0739 or Gmet_3288.
- Sodium [periplasm] + Propionate (n-C3:0) [periplasm] → Sodium [cytosol] + Propionate (n-C3:0) [cytosol]. Na+/Propionate symporter (periplasm), encoded by Gmet_3031 or Gmet_0739 or Gmet_3288.
- H+ [periplasm] + Propanol [periplasm] → H+ [cytosol] + Propanol [cytosol]. propanol transport in via proton symport (periplasm), no gene assigned.
- ATP [cytosol] + H2O [cytosol] + phosphatidylserine (didodecanoyl, n-C12:0) [cytosol] → ADP [cytosol] + H+ [cytosol] + Phosphate [cytosol] + phosphatidylserine (didodecanoyl, n-C12:0) [periplasm]. phosphatidylserine transport via ABC system (n-C12:0, periplasm), encoded by Gmet_2349.
- ATP [cytosol] + H2O [cytosol] + phosphatidylserine (ditetradecanoyl, n-C14:0) [cytosol] → ADP [cytosol] + H+ [cytosol] + Phosphate [cytosol] + phosphatidylserine (ditetradecanoyl, n-C14:0) [periplasm]. phosphatidylserine transport via ABC system (n-C14:0, periplasm), encoded by Gmet_2349.
- ATP [cytosol] + H2O [cytosol] + phosphatidylserine (ditetradec-7-enoyl, n-C14:1) [cytosol] → ADP [cytosol] + H+ [cytosol] + Phosphate [cytosol] + phosphatidylserine (ditetradec-7-enoyl, n-C14:1) [periplasm]. phosphatidylserine transport via ABC system (n-C14:1, periplasm), encoded by Gmet_2349.
- ATP [cytosol] + H2O [cytosol] + phosphatidylserine (dihexadecanoyl, n-C16:0) [cytosol] → ADP [cytosol] + H+ [cytosol] + Phosphate [cytosol] + phosphatidylserine (dihexadecanoyl, n-C16:0) [periplasm]. phosphatidylserine transport via ABC system (n-C16:0, periplasm), encoded by Gmet_2349.
- ATP [cytosol] + H2O [cytosol] + phosphatidylserine (dihexadec-9-enoyl, n-C16:1) [cytosol] → ADP [cytosol] + H+ [cytosol] + Phosphate [cytosol] + phosphatidylserine (dihexadec-9-enoyl, n-C16:1) [periplasm]. phosphatidylserine transport via ABC system (n-C16:1, periplasm), encoded by Gmet_2349.
- ATP [cytosol] + H2O [cytosol] + phosphatidylserine (dioctadecanoyl, n-C18:0) [cytosol] → ADP [cytosol] + H+ [cytosol] + Phosphate [cytosol] + phosphatidylserine (dioctadecanoyl, n-C18:0) [periplasm]. phosphatidylserine transport via ABC system (n-C18:0, periplasm), encoded by Gmet_2349.
- ATP [cytosol] + H2O [cytosol] + phosphatidylserine (dioctadec-11-enoyl, n-C18:1) [cytosol] → ADP [cytosol] + H+ [cytosol] + Phosphate [cytosol] + phosphatidylserine (dioctadec-11-enoyl, n-C18:1) [periplasm]. phosphatidylserine transport via ABC system (n-C18:1, periplasm), encoded by Gmet_2349.
- H+ [periplasm] + Pyruvate [periplasm] → H+ [cytosol] + Pyruvate [cytosol]. pyruvate reversible transport via proton symport (periplasm), encoded by Gmet_3031 or Gmet_0739 or Gmet_3288.
- Sodium [periplasm] + Pyruvate [periplasm] → Sodium [cytosol] + Pyruvate [cytosol]. pyruvate transport via sodium symport, encoded by Gmet_3031 or Gmet_0739 or Gmet_3288.
- ATP [cytosol] + H2O [cytosol] + Sulfite [periplasm] → ADP [cytosol] + H+ [cytosol] + Phosphate [cytosol] + Sulfite [cytosol]. sulfite transport via ABC system (periplasm), encoded by Gmet_1903 and Gmet_1906 and Gmet_1905 and Gmet_1904.
- ATP [cytosol] + H2O [cytosol] + sulfoacetate [periplasm] → ADP [cytosol] + H+ [cytosol] + Phosphate [cytosol] + sulfoacetate [cytosol]. sulfoacetate transport via ABC system (periplasm), encoded by (Gmet_0996 and Gmet_0997 and Gmet_0998) or (Gmet_1901 and Gmet_1899 and Gmet_1900).
- ATP [cytosol] + H2O [cytosol] + Sulfate [periplasm] → ADP [cytosol] + H+ [cytosol] + Phosphate [cytosol] + Sulfate [cytosol]. sulfate transport via ABC system (periplasm) (EC 3.6.3.25), encoded by Gmet_1903 and Gmet_1906 and Gmet_1905 and Gmet_1904.
- ATP [cytosol] + H2O [cytosol] + Taurine [periplasm] → ADP [cytosol] + H+ [cytosol] + Phosphate [cytosol] + Taurine [cytosol]. taurine transport via ABC system (periplasm) (EC 3.6.3.36), encoded by (Gmet_0996 and Gmet_0997 and Gmet_0998) or (Gmet_1901 and Gmet_1899 and Gmet_1900).
- H+ [periplasm] + Toluene [periplasm] → H+ [cytosol] + Toluene [cytosol]. Toluene transport in via proton symport, no gene assigned.
- ATP [cytosol] + H2O [cytosol] + Thiosulfate [periplasm] → ADP [cytosol] + H+ [cytosol] + Phosphate [cytosol] + Thiosulfate [cytosol]. thiosulfate transport via ABC system (periplasm) (EC 3.6.3.25), encoded by Gmet_1903 and Gmet_1906 and Gmet_1905 and Gmet_1904.
- ATP [cytosol] + H2O [cytosol] + tungstate [periplasm] → ADP [cytosol] + H+ [cytosol] + Phosphate [cytosol] + tungstate [cytosol]. tungstate transport via ABC system (periplasm) (EC 3.6.3.55), encoded by (Gmet_1903 and Gmet_1906 and Gmet_1905 and Gmet_1904) or (Gmet_0512 and Gmet_0513 and Gmet_0514) or (Gmet_1041 and Gmet_1040 and Gmet_1039).
- ATP [cytosol] + H2O [cytosol] + L-Valine [periplasm] → ADP [cytosol] + H+ [cytosol] + Phosphate [cytosol] + L-Valine [cytosol]. L-valine transport via ABC system (periplasm), encoded by Gmet_1819 and Gmet_1820 and Gmet_1821 and Gmet_1822 and Gmet_1823.
- Acetate [cytosol] + H+ [cytosol] → Acetate [periplasm] + H+ [periplasm]. acetate transport out via proton symport (periplasm), no gene assigned.
- Acetate [periplasm] + H+ [periplasm] → Acetate [cytosol] + H+ [cytosol]. acetate transport in via proton symport, encoded by Gmet_3031 or Gmet_0739 or Gmet_3288.
- Acetate [periplasm] + Sodium [periplasm] → Acetate [cytosol] + Sodium [cytosol]. Na+/Acetate symport (periplasm), encoded by Gmet_3031 or Gmet_0739 or Gmet_3288.
- arsenate [periplasm] + H+ [periplasm] ⇌ arsenate [cytosol] + H+ [cytosol]. arsenate reversible transport via symport (periplasm), encoded by Gmet_3131.
- arsenate [cytosol] + Sodium [periplasm] → Sodium [cytosol] + arsenate [periplasm]. arsenate transporter via sodium antiport (periplasm), encoded by Gmet_0520.
- ATP [cytosol] + Calcium [cytosol] + H2O [cytosol] → ADP [cytosol] + H+ [cytosol] + Phosphate [cytosol] + Calcium [periplasm]. calcium transport via ABC system (periplasm) (EC 3.6.3, 3.6.3.8), no gene assigned.
- ATP [cytosol] + H2O [cytosol] + Calcium [periplasm] → ADP [cytosol] + Calcium [cytosol] + H+ [cytosol] + Phosphate [cytosol]. calcium transport via ABC system (periplasm) (EC 3.6.3, 3.6.3.8), encoded by Gmet_3497.
- Cadmium [cytosol] + H+ [periplasm] + potassium [periplasm] → H+ [cytosol] + potassium [cytosol] + Cadmium [periplasm]. cadmium (Cd+2) transport out via proton antiport (periplasm), encoded by ((Gmet_3507 and Gmet_3508 and Gmet_3509) and Gmet_3071) or ((Gmet_3507 and Gmet_3508 and Gmet_3509) and Gmet_0858) or ((Gmet_1547 and Gmet_1548 and Gmet_1549) and Gmet_0858) or ((Gmet_1547 and Gmet_1548 and Gmet_1549) and Gmet_3071).
- potassium [cytosol] + H+ [periplasm] → H+ [cytosol] + potassium [periplasm]. potassium transport out via proton antiport (periplasm), encoded by Gmet_1105.
- Co2+ [cytosol] + H+ [periplasm] + potassium [periplasm] → H+ [cytosol] + potassium [cytosol] + Co2+ [periplasm]. cobalt transport out via proton antiporter (periplasm), encoded by ((Gmet_3507 and Gmet_3508 and Gmet_3509) and Gmet_3071) or ((Gmet_3507 and Gmet_3508 and Gmet_3509) and Gmet_0858) or ((Gmet_1547 and Gmet_1548 and Gmet_1549) and Gmet_0858) or ((Gmet_1547 and Gmet_1548 and Gmet_1549) and Gmet_3071).
- ATP [cytosol] + H2O [cytosol] + Co2+ [periplasm] → ADP [cytosol] + Co2+ [cytosol] + H+ [cytosol] + Phosphate [cytosol]. Cobalt transport via ABC system (periplasm), encoded by Gmet_0472 and Gmet_0473 and Gmet_0475 and Gmet_0474.
- potassium [cytosol] + Ammonium [periplasm] → Ammonium [cytosol] + potassium [periplasm]. ammonium transport out via K+ antiport (periplasm), encoded by Gmet_0695 or Gmet_1738.
- Fe2+ [cytosol] + H+ [periplasm] + potassium [periplasm] → H+ [cytosol] + potassium [cytosol] + Fe2+ [periplasm]. iron(II) transport out via antiport (periplasm), encoded by ((Gmet_3507 and Gmet_3508 and Gmet_3509) and Gmet_3071) or ((Gmet_3507 and Gmet_3508 and Gmet_3509) and Gmet_0858) or ((Gmet_1547 and Gmet_1548 and Gmet_1549) and Gmet_0858) or ((Gmet_1547 and Gmet_1548 and Gmet_1549) and Gmet_3071).
- GTP [cytosol] + H2O [cytosol] + Fe2+ [periplasm] → Fe2+ [cytosol] + GDP [cytosol] + H+ [cytosol] + Phosphate [cytosol]. iron (II) transport via ABC system (GTP) (periplasm), encoded by Gmet_2444.
- ATP [cytosol] + H2O [cytosol] + potassium [periplasm] → ADP [cytosol] + potassium [cytosol] + Phosphate [cytosol] + H+ [periplasm]. H+/K+ gastric/non-gastric P-ATPase and ABC ATPase (periplasm) (EC 3.6.3.10), encoded by Gmet_2433 and Gmet_2434 and Gmet_2435.
- H+ [periplasm] + potassium [periplasm] → H+ [cytosol] + potassium [cytosol]. potassium transport in via proton symport (periplasm), encoded by Gmet_0039 or Gmet_0038.
- nickel [cytosol] + H+ [periplasm] + potassium [periplasm] → H+ [cytosol] + potassium [cytosol] + nickel [periplasm]. nickel transport out via antiport (periplasm), encoded by ((Gmet_3507 and Gmet_3508 and Gmet_3509) and Gmet_3071) or ((Gmet_3507 and Gmet_3508 and Gmet_3509) and Gmet_0858) or ((Gmet_1547 and Gmet_1548 and Gmet_1549) and Gmet_0858) or ((Gmet_1547 and Gmet_1548 and Gmet_1549) and Gmet_3071).
- ATP [cytosol] + H2O [cytosol] + nickel [periplasm] → ADP [cytosol] + H+ [cytosol] + nickel [cytosol] + Phosphate [cytosol]. nickel transport via ABC system (uptake, periplasm) (EC 3.6.3.24), encoded by Gmet_2441 and Gmet_2439 and Gmet_2440.
- Zinc [cytosol] + H+ [periplasm] + potassium [periplasm] → H+ [cytosol] + potassium [cytosol] + Zinc [periplasm]. zinc transport out via antiport (periplasm), encoded by ((Gmet_3507 and Gmet_3508 and Gmet_3509) and Gmet_3071) or ((Gmet_3507 and Gmet_3508 and Gmet_3509) and Gmet_0858) or ((Gmet_1547 and Gmet_1548 and Gmet_1549) and Gmet_0858) or ((Gmet_1547 and Gmet_1548 and Gmet_1549) and Gmet_3071).
- ATP [cytosol] + H2O [cytosol] + Zinc [periplasm] → ADP [cytosol] + H+ [cytosol] + Phosphate [cytosol] + Zinc [cytosol]. zinc (Zn+2) transport via ABC system (periplasm) (EC 3.6.3.5), encoded by Gmet_0491 and Gmet_0493 and Gmet_0492.
- ATP [cytosol] + H2O [cytosol] + chromate [periplasm] → ADP [cytosol] + chromate [cytosol] + H+ [cytosol] + Phosphate [cytosol]. chromate transport via ABC system (periplasm), encoded by Gmet_1903 and Gmet_1906 and Gmet_1905 and Gmet_1904.
- chromate [cytosol] + H+ [periplasm] → H+ [cytosol] + chromate [periplasm]. chromate transport out via proton antiport (cytoplasm to periplasm), encoded by Gmet_2731 and Gmet_2732.
- ATP [cytosol] + Cu2+ [cytosol] + H2O [cytosol] → ADP [cytosol] + H+ [cytosol] + Phosphate [cytosol] + Cu2+ [periplasm]. Copper (Cu+2) ABC transporter (periplasm) (EC 3.6.3, 3.6.3.4), encoded by Gmet_2772.
- ATP [cytosol] + H2O [cytosol] + Cu2+ [periplasm] → ADP [cytosol] + Cu2+ [cytosol] + H+ [cytosol] + Phosphate [cytosol]. Copper transport via ABC system (periplasm) (EC 3.6.3.4), encoded by Gmet_0491 and Gmet_0493 and Gmet_0492.
- Formate [periplasm] + H+ [periplasm] ⇌ Formate [cytosol] + H+ [cytosol]. formate transport via proton symport (periplasm), no gene assigned.
- Formate [cytosol] + Oxalate [periplasm] ⇌ Oxalate [cytosol] + Formate [periplasm]. Oxalate:Formate antiporter (periplasm), encoded by Gmet_2465.